Automatic matches of the figure's words to Homo sapiens gene names (unchecked): ANGPT2, VPS51, AGTR1, ACE, ACE2, DDR1, MME, IL1RN, LNPEP

Caption: Metabolic pathway of the generation of angiotensin peptides. Abbreviations: Ang—angiotensin; NER—neprilysin; ACE—angiotensin-converting enzyme; ATR—angiotensin receptor; IRAP—insulin-regulated aminopeptidase; MasR—Mas receptor; ROS—reactive oxygen species; and NO—nitrogen monoxide.
Paper: Pathomechanisms of Prenatally Programmed Adult Diseases. Endre Sulyok, et al. Antioxidants (Basel). 2023 Jul;12(7):1354. PMC10376205, F3
Pathway figure: Pathomechanisms of Prenatally Programmed Adult Diseases
